CUL7
Organism: Homo sapiens
Identifier: Q14999
Protein name: Cullin-7

Regulation collected from pathway and interaction resources:
1. NAE1+UBA3 complex activates CUL7 [SIGNOR; PMID 25504797]
2. Signalling regulators without a cited paper, each activates CUL7: CDC14B [Wang]
3. Binding partners, no direction known: ABL1 [DOMINO, SPIKE; PMID 17474147]; FBXW8 [BioGRID, HINT, HPRD, InnateDB; PMID 23029530, 12904573, 21572988, 34478796, 35982156, 10531037]; GLMN [HINT, InnateDB; PMID 12904573, 33961781]; MEGF10 [HPRD, SPIKE; PMID 12421765, 17145710]; PLXNB3 [HPRD, SPIKE; PMID 12421765, 17145710]; RBX1 [HINT, HPRD, InnateDB; PMID 10531037, 12481031, 12904573, 33961781, 35982156]; SKP1 [HINT, HPRD, InnateDB; PMID 12904573, 33961781, 10531037]; TP53 [BioGRID, HINT, IntAct, Lit-BM-17; PMID 17298945, 25003318, 16547496, 16875676, 17229476, 17942889, 22653443, 33961781, 34591612, 34591642, 35982156, 17332328, 23443559, 24711643, 25609649, 26186194]

Intercellular roles and location: intracellular